Differential Expression of microRNAs in Francisella tularensis-Infected Human Macrophages: miR-155-Dependent Downregulation of MyD88 Inhibits the Inflammatory Response
Differential Expression of microRNAs in Francisella tularensis-Infected Human Macrophages: miR-155-Dependent Downregulation of MyD88 Inhibits the Inflammatory Response. Sarmistha Bandyopadhyay, et al. PLoS One. 2014;9(10):e109525. PMC4190180, F8

F. tularensis lipoproteins trigger TLR2 signaling in macrophages , which results in the MyD88-dependent upregulation of miR-155 by 18 h post-infection (). This microRNA is part of a negative feedback loop that confers downregulation of MyD88 and SHIP-1 by translational repression (). Loss of MyD88 impairs further TLR2 and IL-1 receptor signaling, and as such curtails inflammation, including TNFα secretion (). In contrast, depletion of SHIP-1 enhances signaling through the PI3K/Akt pathway , , , which is critical for macrophage survival as well as chemotaxis, macropinocytosis and phagocytosis – (). We therefore propose that downregulation of MyD88 impairs host defense, whereas depletion of SHIP-1 may favor MDM survival and bacterial dissemination during tularemia.
